Pathway figure: Integrated signaling pathways regulating intrarenal mTORC1 and JAK/STAT signaling in response to reduced insulin, relative energy stress, and reduced circulating ligands that activate the JAK/STAT pathway
Paper: Metabolic surgery mitigates early kidney injury in obese youth with diabetes by suppressing mTORC1/JAK/STAT signaling. Abhijit S. Naik, et al. J Clin Invest. 2026 Feb 3;136(7). PMC13038200, F9
Text mining of the figure suggests these Homo sapiens genes: PRL, TSC2, TSC1, FOXO3, RHEB, STAT3

Caption: Reduced insulin availability leads to diminished activation of Ras and PI3K, subsequently decreasing signaling through the Raf/MEK/ERK/RSK and Akt branches. Both ERK/RSK and Akt negatively regulate the TSC1/2 complex. Reduced ERK/RSK and Akt signaling enhances TSC1/2 activity, which attenuates activation of Rheb-GTP and consequently inhibits mTORC1, thereby suppressing cell growth and proliferation. Under conditions of lowered blood glucose and relative energy stress (elevated AMP/ATP ratio) post-VSG, AMPK can be activated and inhibits mTORC1 directly, as well as indirectly via activation of TSC1/2. mTORC1 can inhibit AMPK in a reciprocal feedback loop. AMPK activation further promotes FOXO3, which drives transcriptional programs that enhance autophagy, mitophagy, apoptosis, and ROS defense while suppressing metabolic activity. Thus, mTORC1 and AMPK/FOXO3 pathways exhibit opposing responses to energy and growth factor signals, coordinating anabolic and stress-adaptive cellular programs. Additionally, reduced levels of circulating cytokines, interleukins, prolactin (PRL), and growth hormone (GH) result in decreased activation of their respective receptors and the downstream intrarenal JAK/STAT signaling cascade. The JAK/STAT pathway can also interface with the Ras/MAPK and PI3K/Akt pathways (dashed horizontal line), further modulating the integrated cellular response. BioRender. Naik, A. (2025) https://BioRender.com/6fif35r PI3K, phosphatidylinositol-3-kinase; Akt, v-akt murine thymoma viral oncogene homolog 1; Ras, rat sarcoma virus oncogene homolog; Raf, rapidly accelerated fibrosarcoma; MEK, mitogen-activated protein kinase; ERK, extracellular signal–regulated kinase; RSK, ribosomal S6 kinase; mTORC1, mechanistic target of rapamycin complex 1; TSC1/2, tuberous sclerosis complex 1 and 2; Rheb, ras homolog enriched in brain; AMPK, AMP-activated protein kinase; FOXO3, forkhead box O3; AMP/ATP, adenosine monophosphate/adenosine triphosphate
